enabled by ndr1 Drer
Organism: Danio rerio
Type: Gene Ontology causal activity model
Gene products: ndr1

Activities:
1. activity of ndr1 [PMID 30620332]
   part of: camera-type eye development [PMID 30620332]